Reaction: 1-18:3-2-18:2-digalactosyldiacylglycerol (MNXM9571) = 1-18:3-2-18:3-digalactosyldiacylglycerol (MNXM9573)
Not balanced or not checked.
Compounds:
- 1-18:3-2-18:2-digalactosyldiacylglycerol (MNXM9571; metacycM:CPD-8084), C51H86O15, charge 0, SMILES CC/C=C\C/C=C\C/C=C/CCCCCCCC(=O)OC[C@H](CO[C@@H]1O[C@H](CO[C@@H]2O[C@H](CO)[C@H](O)[C@H](O)[C@H]2O)[C@H](O)[C@H](O)[C@H]1O)OC(=O)CCCCCCC/C=C\C/C=C\CCCCC
- 1-18:3-2-18:3-digalactosyldiacylglycerol (MNXM9573; metacycM:CPD-8081), C51H84O15, charge 0, SMILES CC/C=C\C/C=C\C/C=C\CCCCCCCC(=O)OC[C@H](CO[C@@H]1O[C@H](CO[C@@H]2O[C@H](CO)[C@H](O)[C@H](O)[C@H]2O)[C@H](O)[C@H](O)[C@H]1O)OC(=O)CCCCCCC/C=C\C/C=C/C/C=C\CC

The same reaction in each source database:
- ModelSEED: 1-18:3-2-18:2-digalactosyldiacylglycerol = 2 H+ + 1,2-(9Z,12Z,15Z-octadecatrienoyl)-3-O-[alpha-D-galactosyl-(1->6)-O-beta-D-galactosyl]-sn-glycerol

Names: RXN-8311.c; RXN-8311.d
EC numbers: 1.14.99.-
Source identifiers: ModelSEED rxn24795, ModelSEED rxn24796
MetaNetX MNXR177174
